phosphogluconate dehydratase
EC 4.2.1.12
Class: Lyases > Carbon-oxygen lyases > Hydro-lyases
Systematic name: 6-phospho-D-gluconate hydro-lyase (2-dehydro-3-deoxy-6-phospho-D-gluconate-forming)
Also called: 6-phosphogluconate dehydratase; 6-phosphogluconic dehydrase; gluconate-6-phosphate dehydratase; gluconate 6-phosphate dehydratase; 6-phosphogluconate dehydrase; 6-phospho-D-gluconate hydro-lyase

Reaction
6-phospho-D-gluconate = 2-dehydro-3-deoxy-6-phospho-D-gluconate + H2O

Reactions in KEGG
6-Phospho-D-gluconate <=> 2-Dehydro-3-deoxy-6-phospho-D-gluconate + H2O (R02036)

Substrates
6-phospho-D-gluconate

Products
2-dehydro-3-deoxy-6-phospho-D-gluconate; H2O

Pathways
Pentose phosphate pathway (map00030)
Metabolic pathways (map01100)
Microbial metabolism in diverse environments (map01120)

Orthologs
phosphogluconate dehydratase (edd, K01690): E. coli edd

History
EC 4.2.1.12 created 1961

References
MELOCHE HP and WOOD WA. THE MECHANISM OF 6-PHOSPHOGLUCONIC DEHYDRASE. J Biol Chem 239:3505-10 (1964) PMID:14245409
